Curated chemical-gene interactions, Comparative Toxicogenomics Database
Organism: Homo sapiens

The compound results in increased expression of mRNA:
- CES1, CXCL8, GCLM, NQO1, PIR, TRIM16 (PMID 22609641)
- CYP3A4 (PMID 18505790)

The compound results in increased expression of protein:
- CXCL8 (PMID 22609641)
- CYP3A4 (PMID 18505790)

Compound: Penicillin V (MeSH D010404)
